Target: DDR1
Organism: Homo sapiens
Identifier: Q08345
Protein name: Epithelial discoidin domain-containing receptor 1

Regulation collected from pathway and interaction resources:
1. DDR1 (Epithelial discoidin domain-containing receptor 1) activates DDR1 [HINT, HPRD, PhosphoSite, SIGNOR, dbPTM, iPTMnet; PMID 24768818, 30075624, 31310125, 32839343, 34506142, 9659899]
2. COL1A1 (Collagen alpha-1(I) chain) activates DDR1 [CellTalkDB, EMBRACE, Fantom5, HPMR, ICELLNET, InnateDB, Ramilowski2015, SIGNOR, Wang, connectomeDB2020, iTALK; PMID 9659900, 16626936, 21421911, 21815193, 17318226]
3. COL1A2 (Collagen alpha-2(I) chain) acts on DDR1 [Cellinker, ICELLNET; PMID 16440311, 16626936, 21421911, 9659900]
4. COL3A1 (Collagen alpha-1(III) chain) acts on DDR1 [CellTalkDB, Cellinker, DIP, EMBRACE, Fantom5, HPRD, ICELLNET, Ramilowski2015, connectomeDB2020, iTALK; PMID 9659900, 22483115, 16626936, 21421911]
5. COL2A1 (Collagen alpha-1(II) chain) acts on DDR1 [CellTalkDB, Cellinker, EMBRACE, Fantom5, HPRD, ICELLNET, Ramilowski2015, connectomeDB2020, iTALK; PMID 9659900, 16626936, 21421911]
6. COL8A1 (Collagen alpha-1(VIII) chain) acts on DDR1 [Cellinker, ICELLNET; PMID 11254672, 16626936, 9659900]
7. DDR2 (Discoidin domain-containing receptor 2) acts on DDR1 [Cellinker, HINT, IntAct; PMID 29616590, 33961781, 35384245]
8. COL4A1 (Collagen alpha-1(IV) chain) acts on DDR1 [Cellinker, ICELLNET; PMID 9659900, 16626936]
9. COL4A2 (Collagen alpha-2(IV) chain) acts on DDR1 [Cellinker, ICELLNET; PMID 9659900, 16626936]
10. COL4A3 (Collagen alpha-3(IV) chain) acts on DDR1 [Cellinker, ICELLNET; PMID 9659900, 16626936]
11. COL4A4 (Collagen alpha-4(IV) chain) acts on DDR1 [Cellinker, ICELLNET; PMID 9659900, 16626936]
12. COL4A5 (Collagen alpha-5(IV) chain) acts on DDR1 [Cellinker, ICELLNET; PMID 9659900, 16626936]
13. COL4A6 (Collagen alpha-6(IV) chain) acts on DDR1 [Cellinker, ICELLNET; PMID 9659900, 16626936]
14. COL5A1 (Collagen alpha-1(V) chain) acts on DDR1 [Cellinker, ICELLNET; PMID 9659900, 16626936]
15. COL5A2 (Collagen alpha-2(V) chain) acts on DDR1 [CellTalkDB, Cellinker, EMBRACE, Fantom5, HPRD, ICELLNET, Ramilowski2015, connectomeDB2020, iTALK; PMID 9659900, 16626936]
16. COL5A3 (Collagen alpha-3(V) chain) acts on DDR1 [Cellinker, ICELLNET; PMID 9659900, 16626936]
17. COL6A1 (Collagen alpha-1(VI) chain) acts on DDR1 [ICELLNET; PMID 16626936, 9659900]
18. COL6A2 (Collagen alpha-2(VI) chain) acts on DDR1 [ICELLNET; PMID 16626936, 9659900]
19. COL6A3 (Collagen alpha-3(VI) chain) acts on DDR1 [ICELLNET; PMID 16626936, 9659900]
20. COL6A5 (Collagen alpha-5(VI) chain) acts on DDR1 [ICELLNET; PMID 16626936, 9659900]
21. COL6A6 (Collagen alpha-6(VI) chain) acts on DDR1 [ICELLNET; PMID 16626936, 9659900]
22. ADAM10 (Disintegrin and metalloproteinase domain-containing protein 10) acts on DDR1 [Cellinker; PMID 25540428]
23. COL11A1 (Collagen alpha-1(XI) chain) acts on DDR1 [CellTalkDB, EMBRACE, Fantom5, HPRD, Ramilowski2015, connectomeDB2020, iTALK; PMID 9659900]
24. COL21A1 (Collagen alpha-1(XXI) chain) activates DDR1 [SIGNOR; PMID 17318226]
25. COL8A2 (Collagen alpha-2(VIII) chain) acts on DDR1 [Cellinker; PMID 11254672]
26. MMP14 (Matrix metalloproteinase-14) acts on DDR1 [Cellinker; PMID 23519472]
27. MMP15 (Matrix metalloproteinase-15) acts on DDR1 [Cellinker; PMID 23519472]
28. MMP16 (Matrix metalloproteinase-16) acts on DDR1 [Cellinker; PMID 23519472]
29. MMP2 (72 kDa type IV collagenase) acts on DDR1 [Cellinker; PMID 19262089]
30. MMP9 (Matrix metalloproteinase-9) acts on DDR1 [Cellinker; PMID 19262089]
31. TIMP3 (Metalloproteinase inhibitor 3) acts on DDR1 [Cellinker; PMID 16440311]
32. TP53 (Cellular tumor antigen p53) activates DDR1 [SPIKE; PMID 18431400]
33. Signalling regulators without a cited paper, each acts on DDR1: BDNF [EMBRACE, Fantom5, STRING, iTALK]; C6orf15, HLA-C [Fantom5, STRING, iTALK]; CDK4 [PhosphoPoint]; NEK6 [PhosphoSite, iPTMnet, phosphoELM]
34. TP53 (Cellular tumor antigen p53) induces transcription of DDR1 [DoRothEA-reviews, ExTRI, DoRothEA confidence A; PMID 21398698, 8977099, 18431400]
35. EPAS1 (Endothelial PAS domain-containing protein 1) regulates transcription of DDR1 [PAZAR; PMID 20061373]
36. TP63 (Tumor protein 63) induces transcription of DDR1 [HTRI, HTRIdb, DoRothEA confidence D; PMID 17521434]
37. hsa-miR-199a-5p targets the mRNA of DDR1 [miRTarBase; PMID 20799954, 26655502]
38. hsa-miR-199b-5p targets the mRNA of DDR1 [miRTarBase; PMID 22374871]
39. Small molecules without a cited paper, each acts on DDR1: 5291 [CancerDrugsDB]
40. Phosphorylation at Tyr513 by DDR1 [HPRD, KEA, PhosphoSite, RLIMS-P, SIGNOR, phosphoELM; PMID 9659899, 24768818]
41. Phosphorylation at Tyr569 by DDR1 [PhosphoSite]
42. Phosphorylation at Tyr586 by DDR1 [PhosphoSite]
43. Phosphorylation at Ser788 by NEK6 [PhosphoSite]
44. Phosphorylation at Ser794 by NEK6 [PhosphoSite, phosphoELM]

Intercellular roles and location: adhesion, cell adhesion, cell surface, extracellular, intracellular, matrix adhesion, plasma membrane, plasma membrane transmembrane, receptor, secreted, transmembrane, transmembrane predicted
SIGNOR pathways: Chemokines PDAC
SignaLink pathways: Receptor tyrosine kinase